A KEGG ortholog group

## Pathways
* Neuroactive ligand-receptor interaction (map04080)
* Neuroactive ligand signaling (map04082)
* Cholinergic synapse (map04725)
* Nicotine addiction (map05033)

## Functional classification
* KEGG Orthology (KO) > Brite Hierarchies > Protein families: signaling and cellular processes > Ion channels
* Ion channels > Ligand-gated channels > Acetylcholine (nicotinic)

This ortholog is nicotinic acetylcholine receptor alpha-6.
KEGG ortholog K04808
Symbol: CHRNA6

## Genes in model organisms
* Homo sapiens (human): CHRNA6
* Mus musculus (house mouse): Chrna6
* Rattus norvegicus (rat): Chrna6
* Danio rerio (zebrafish): chrna6

## Cross-references
* GO: 0004889 0015464
* TC: 1.A.9.1

## References
* Elliott KJ et al. Comparative structure of human neuronal alpha 2-alpha 7 and beta 2-beta 4 nicotinic acetylcholine receptor subunits and functional expression of the alpha 2, alpha 3, alpha 4, alpha 7, beta 2, and beta 4 subunits. J Mol Neurosci 7:217-28 (1996) PMID:8906617
